tRNA methyl transferases hjd
Organism: Mus musculus
Type: Gene Ontology causal activity model

Activities:
1. tRNA (cytidine-N3)-methyltransferase activity, enabled by Mettl6 [PMID 28655767]
   part of: tRNA methylation [PMID 28655767]
2. tRNA (cytidine-N3)-methyltransferase activity, enabled by Mettl2 [PMID 28655767]
   part of: tRNA methylation [PMID 28655767]
3. mRNA methyltransferase activity, enabled by Mettl8 [PMID 28655767]

Gene products: Mettl2, Mettl6, Mettl8